Relations of Homo sapiens ZNF204P in Comparative Toxicogenomics Database, through Pathway Commons
Gene-to-gene relations here were derived automatically, often by joining two papers through a shared chemical. They need not mean that one gene acts on the other.

ZNF204P has its expression controlled by NOG [PMID 27188386].
ZNF204P is affected by N-methyl-4-phenylpyridinium [PMID 24810058]; Resveratrol [PMID 23557933]; all-trans-retinoic acid [PMID 21934132]; benzo[a]pyrene [PMID 27901495]; crocidolite asbestos [PMID 25351596]; dorsomorphin [PMID 27188386]; entinostat [PMID 27188386]; methylarsonous acid [PMID 23487506]; methylmercury chloride [PMID 23179753, 27188386]; nickel atom [PMID 24768652, 25583101]; nickel sulfate [PMID 22714537]; paracetamol [PMID 29067470]; silicon dioxide [PMID 25351596]; sodium arsenite [PMID 34032870]; sunitinib [PMID 31533062]; trichostatin A [PMID 27188386]; valproic acid [PMID 19101580, 23179753, 25979313, 26272509, 27188386, 29154799]; vorinostat [PMID 27188386].